MNXR171357: reaction in the MetaNetX namespace

Reaction: H(+) (MNXM1) + D-cellotrionate (MNXM747012) = D-cellotriono-1,5-lactone (MNXM747008) + H2O (WATER)
Mass and charge balanced.

The same reaction in each source database:
- Rhea 59692: D-cellotriono-1,5-lactone + H2O = D-cellotrionate + H(+)
